Organism: Homo sapiens
EC: 1.14.14.-
Location: Membrane; Endoplasmic reticulum membrane (Potential); Peripheral membrane protein (Potential)
General function: Involved in monooxygenase activity
Domains: p450 (PF00067)

## Associated metabolites
Heme

## Gene Ontology
Function: cation binding; heme binding; monooxygenase activity; iron ion binding; electron carrier activity; oxidoreductase activity; transition metal ion binding; catalytic activity; binding; metal ion binding; ion binding
Process: oxidation reduction; metabolic process

## References
PMID 15489334

Protein: Cytochrome P450 2W1 (gene CYP2W1, UniProt Q8TAV3, HMDBP08639, locus 7p22.3); also called CYPIIW1